Reaction: H(+) [side 1] + (1R,2S)-epoxypropylphosphonate [side 2] + ADP [side 1] + phosphate [side 1] = (1R,2S)-epoxypropylphosphonate [side 1] + ATP [side 1] + H2O [side 1]
Mass and charge balanced. Transport between compartments.

The same reaction in each source database:
- ModelSEED: H2O [inside] + ATP [inside] + Fosfomycin [inside] = ADP [inside] + Phosphate [inside] + H+ [inside] + Fosfomycin [outside]

Names: xenobiotic-transporting ATPase; 3.6.3.44-RXN.ce.metaexp.CPD0-1113_CPD0-1113; ATP phosphohydrolase (steroid-exporting); ATP phosphohydrolase (xenobiotic-exporting); MDR protein; P-glycoprotein; PDR protein; multidrug-resistance protein; pleiotropic-drug-resistance protein; steroid-transporting ATPase
EC numbers: 3.6.3.44 (Transferred entry: 7.6.2.2)
Source identifiers: ModelSEED rxn18870
MetaNetX MNXR175172
